Automatic matches of the figure's words to Homo sapiens gene names (unchecked): CYP7A1, CYP27A1, CYP46A1, MICE

Caption: Overview of bile acid metabolism. Bile acids (BAs) are synthesized via two major biosynthetic pathways. In the classic pathway, cholesterol is converted to 7α-hydroxycholesterol by the rate-limiting enzyme CYP7A1 (cholesterol 7 alpha-hydroxylase A1). 7α-hydroxycholesterol is ultimately converted into CA (cholic acid) by a sterol 12α-hydroxylase (CYP8B1) or CDCA (chenodeoxycholic acid) without 12α-hydroxylation by CYP8B1. In the alternative pathway, cholesterol is first converted to 27-hydroxycholesterol by CYP27A1 (cytochrome P450 Family 27 Subfamily A Member 1), which eventually is converted to CDCA. In the large intestine, bacterial 7α-dehydroxylase removes a hydroxyl group from C-7 and converts CA to DCA (deoxycholic acid) and CDCA to LCA (lithocholic acid). In mouse liver, most of CDCA is converted to α- and β-MCA. In the intestine, bacterial 7α-dehydroxylase activity converts CA and CDCA to DCA and LCA, respectively. CYP3A1 (cytochrome P450 3A1) and epimerase also convert CDCA to the secondary BAs, including THCA (taurohyocholic acid), TMDCA (tauromurideoxycholic acid), ω-MCA (ω-muricholic acid), THDCA (taurohyodeoxycholic acid), and TUDCA (tauroursodeoxycholic acid). LCA and ω-MCA are excreted into feces.
Paper: Pharmacological and Metabolic Significance of Bile Acids in Retinal Diseases. Alice Win, et al. Biomolecules. 2021 Feb;11(2):292. PMC7920062, Figure 1
Pathway figure: Bile acid metabolism
